Dibutyl sebacate (NF)
KEGG drug D03782
Also called: DBS

Properties:
- Formula: C18H34O4
- Exact mass: 314.2457
- Mol weight: 314.4602

Efficacy:
- Pharmaceutic aid (plasticizer)

Cross-references:
- CAS: 109-43-3
- PubChem: 17397871
- ChEBI: 165632
- LigandBox: D03782
- NIKKAJI: J1.968B
